Relations of Homo sapiens XPO7 in Comparative Toxicogenomics Database, through Pathway Commons
This database curates links between chemicals and genes. Its gene-to-gene pairs are inferred by rule, often only because both genes are linked to the same chemical, so the cited papers may not show a direct effect.

XPO7 is affected by 4,4'-sulfonyldiphenol [PMID 34186270]; CGP 52608 [PMID 28238834]; Cuprizon [PMID 34122009]; acrolein [PMID 32699268, 32845096]; aflatoxin B1 [PMID 27153756]; all-trans-retinoic acid [PMID 18614847]; alpha-pinene [PMID 32699268]; aristolochic acid A [PMID 33212167]; benzatropine [PMID 34122009]; benzo[a]pyrene [PMID 27901495]; cadmium atom [PMID 35301059]; calcitriol [PMID 16847355, 18614847]; cannabidiol [PMID 34122009]; coumestrol [PMID 19167446]; entinostat [PMID 27188386]; irinotecan [PMID 18927307]; ivermectin [PMID 32959892]; ozone [PMID 32699268, 32845096]; paracetamol [PMID 21420995, 33387578]; ribonucleotide; rotenone [PMID 33512557]; trichostatin A [PMID 24935251]; valproic acid [PMID 23179753, 25979313, 29154799, 29501571]; volatile organic compound [PMID 32699268].
XPO7 is in a complex with RORA.